MNXR122852: 3-oxo-palmitoyl-[acyl-carrier protein] reductase

Reaction: O-(S-3R-hydroxyhexadecanoylpantetheine-4'-phosphoryl)-L-serine residue (MNXM12847) + NADP(+) (MNXM5) = H(+) (MNXM1) + O-(S-3-oxohexadecanoylpantetheine-4'-phosphoryl)-L-serine residue (MNXM728602) + NADPH (MNXM738702)
Mass and charge balanced.
EC numbers: 1.1.1.100 (3-oxoacyl-[acyl-carrier-protein] reductase); 2.3.1.85 (fatty-acid synthase system); 2.3.1.86 (fatty-acyl-CoA synthase system)

The same reaction in each source database:
- MetaCyc RXN-9540 (3-oxo-palmitoyl-[acyl-carrier protein] reductase): a (3R)-3-hydroxyhexadecanoyl-[acp] + NADP+ <= a 3-oxohexadecanoyl-[acp] + NADPH + H+
- MetaCyc RXN66-640: a (3R)-3-hydroxyhexadecanoyl-[acp domain within a fatty acid synthase] + NADP+ <= a 3-oxohexadecanoyl-[acp domain within a fatty acid synthase] + NADPH + H+
